KEGG pathway: Aminoacyl-tRNA biosynthesis

34 reactions in ModelSEED biochemistry, ordered through shared intermediates.

1. rxn06280 | L-Tyrosine:tRNA(Tyr) ligase (AMP-forming) | ATP + L-Tyrosine + tRNA(Tyr) <=> PPi + AMP + H+ + L-Tyrosyl-tRNA(Tyr) | EC 6.1.1.1
2. rxn06300 | L-Alanine:tRNA(Ala) ligase (AMP-forming) | ATP + L-Alanine + tRNA(Ala) <=> PPi + AMP + H+ + L-Alanyl-tRNA | EC 6.1.1.7
3. rxn06432 | L-Arginine:tRNA(Arg) ligase (AMP-forming) | ATP + L-Arginine + tRNA(Arg) <=> PPi + AMP + H+ + L-Arginyl-tRNA | EC 6.1.1.19
4. rxn06433 | L-Aspartate:tRNAAsp ligase (AMP-forming) | ATP + L-Aspartate + tRNA(Asn) <=> PPi + AMP + Asp-tRNA(Asn) | EC 6.1.1.23
5. rxn06434 | L-Asparagine:tRNA(Asn) ligase (AMP-forming) | ATP + L-Asparagine + tRNA(Asn) <=> PPi + AMP + H+ + Asn-tRNA(Asn) | EC 6.1.1.22
6. rxn11595 | Asp-tRNA(Asn):L-glutamine amido-ligase (ADP-forming) | ADP + Phosphate + L-Glutamate + 2 H+ + Asn-tRNA(Asn) <=> H2O + ATP + L-Glutamine + Asp-tRNA(Asn) | EC 6.3.5.6
7. rxn06437 | L-Glutamine:tRNA(Gln) ligase (AMP-forming) | ATP + L-Glutamine + tRNA(Gln) <=> PPi + AMP + H+ + Gln-tRNA(Gln) | EC 6.1.1.18
8. rxn06435 | L-Cysteine:tRNA(Cys) ligase (AMP-forming) | ATP + L-Cysteine + tRNA(Cys) <=> PPi + AMP + H+ + L-Cysteinyl-tRNA(Cys) | EC 6.1.1.16
9. rxn06438 | glycine:tRNA(Gly) ligase (AMP-forming) | ATP + Glycine + tRNA(Gly) <=> PPi + AMP + H+ + Glycyl-tRNA(Gly) | EC 6.1.1.14
10. rxn06439 | L-Histidine:tRNA(His) ligase (AMP-forming) | ATP + L-Histidine + tRNA(His) <=> PPi + AMP + H+ + L-Histidyl-tRNA(His) | EC 6.1.1.21
11. rxn06440 | L-Isoleucine:tRNA(Ile) ligase (AMP-forming) | ATP + L-Isoleucine + tRNA(Ile) <=> PPi + AMP + H+ + L-Isoleucyl-tRNA(Ile) | EC 6.1.1.5
12. rxn06441 | L-Leucine:tRNA(Leu) ligase (AMP-forming) | ATP + L-Leucine + tRNA(Leu) <=> PPi + AMP + H+ + L-Leucyl-tRNA | EC 6.1.1.4
13. rxn06442 | L-Lysine:tRNALys ligase (AMP-forming) | ATP + L-Lysine + tRNA(Lys) <=> PPi + AMP + L-Lysyl-tRNA | EC 6.1.1.6
14. rxn06443 | L-Methionine:tRNAMet ligase (AMP-forming) | ATP + L-Methionine + tRNA(Met) <=> PPi + AMP + H+ + L-Methionyl-tRNA | EC 6.1.1.10
15. rxn06538 | 10-Formyltetrahydrofolate:L-methionyl-tRNA N-formyltransferase | 10-Formyltetrahydrofolate + L-Methionyl-tRNA <=> H+ + Tetrahydrofolate + N-Formylmethionyl-tRNA | EC 2.1.2.9
16. rxn06444 | L-Phenylalanine:tRNA(Ala) ligase (AMP-forming) | ATP + L-Phenylalanine + tRNA(Phe) <=> PPi + AMP + H+ + L-Phenylalanyl-tRNA(Phe) | EC 6.1.1.20
17. rxn06445 | L-proline:tRNA(Pro) ligase (AMP-forming) | ATP + L-Proline + tRNA(Pro) <=> PPi + AMP + 2 H+ + L-Prolyl-tRNA(Pro) | EC 6.1.1.15
18. rxn06446 | L-Serine:tRNA(Ser) ligase (AMP-forming) | ATP + L-Serine + tRNA(Ser) <=> PPi + AMP + 2 H+ + L-Seryl-tRNA(Ser) | EC 6.1.1.11
19. rxn06447 | L-Threonine:tRNA(Thr) ligase (AMP-forming) | ATP + L-Threonine + tRNA(Thr) <=> PPi + AMP + 2 H+ + L-Threonyl-tRNA(Thr) | EC 6.1.1.3
20. rxn06448 | L-Tryptophan -tRNA(Trp) ligase (AMP-forming) | ATP + L-Tryptophan + tRNA(Trp) <=> PPi + AMP + H+ + L-Tryptophanyl-tRNA(Trp) | EC 6.1.1.2
21. rxn06449 | L-Valine:tRNAVal ligase (AMP-forming) | ATP + L-Valine + tRNA(Val) <=> PPi + AMP + H+ + L-Valyl-tRNA(Val) | EC 6.1.1.9
22. rxn06936 | L-Aspartate:tRNA(Asp) ligase (AMP-forming) | ATP + L-Aspartate + tRNA(Asp) <=> PPi + AMP + H+ + L-Aspartyl-tRNA(Asp) | EC 6.1.1.12, 6.1.1.23
23. rxn11747 | L-serine:tRNASec ligase (AMP-forming) | ATP + L-Serine + tRNA(Sec) <=> PPi + AMP + L-Seryl-tRNA(Sec) | EC 6.1.1.11
24. rxn09244 | selenophosphate:L-seryl-tRNASec selenium transferase | Selenophosphate + L-Seryl-tRNA(Sec) <=> Phosphate + L-Selenocysteinyl-tRNA(Sec) | EC 2.9.1.1
25. rxn14187 | L-pyrrolysine:tRNA(Pyl) ligase (AMP-forming) | ATP + Pyrrolysine + tRNA(Pyl) <=> PPi + AMP + L-Pyrrolysyl-tRNA(Pyl) | EC 6.1.1.26
26. rxn14309 | O-phospho-L-serine:tRNA(Cys) ligase (AMP-forming) | ATP + phosphoserine + tRNA(Cys) <=> PPi + AMP + O-Phosphoseryl-tRNA(Cys) | EC 6.1.1.27
27. rxn14388 | O-phospho-L-seryl-tRNACys:hydrogen sulfide 2-aminopropanoate transferase | O-Phosphoseryl-tRNA(Cys) + S-donor <=> Phosphate + L-Cysteinyl-tRNA(Cys) | EC 2.5.1.73
28. rxn06436 | L-Glutamate:tRNA(Gln) ligase (AMP-forming) | ATP + L-Glutamate + tRNA(Gln) <=> PPi + AMP + Glu-tRNA(Gln) | EC 6.1.1.24
29. rxn10534 | Glu-tRNA(Gln):L-glutamine amido-ligase(ADP-forming) | H2O + ATP + L-Glutamine + Glu-tRNA(Gln) <=> ADP + Phosphate + L-Glutamate + H+ + Gln-tRNA(Gln) | EC 6.3.5.7
30. rxn06937 | L-glutamate:tRNA(Glu) ligase (AMP-forming) | ATP + L-Glutamate + tRNA-Glu <=> PPi + AMP + H+ + L-Glutamyl-tRNA-Glu | EC 6.1.1.17, 6.1.1.24
31. rxn11751 | L-seryl-tRNA(Sec) kinase | ATP + L-Seryl-tRNA(Sec) <=> ADP + H+ + O-Phosphoseryl-tRNA(Sec) | EC 2.7.1.164
32. rxn11752 | selenophosphate:O-phospho-L-seryl-tRNA(Sec) selenium transferase | H+ + Selenophosphate + O-Phosphoseryl-tRNA(Sec) <=> PPi + L-Selenocysteinyl-tRNA(Sec) | EC 2.9.1.-, 2.9.1.2
33. rxn39888 | selenophosphate:O-phospho-L-seryl-tRNA(Sec) selenium transferase | H2O + Selenophosphate + O-Phosphoseryl-tRNA(Sec) <=> 2 Phosphate + L-Selenocysteinyl-tRNA(Sec)
34. rxn39910 | O-phospho-L-seryl-tRNACys:hydrogen sulfide 2-aminopropanoate transferase | H2S + O-Phosphoseryl-tRNA(Cys) <=> Phosphate + L-Cysteinyl-tRNA(Cys)